L-arginine degradation via ADI pathway in Hahella chejuensis (strain KCTC 2396)

Class: Amino-acid degradation

Sub-pathway: carbamoyl phosphate from L-arginine
Step 1 of 2: Arginine deiminase, gene arcA (HCH_05490), UniProt Q2SB21, EC 3.5.3.6
  L-arginine + H2O = L-citrulline + NH4(+) [RHEA:19597]
  Location: Cytoplasm
  Evidence for the pathway: by sequence model
